Glycogen biosynthesis in Klebsiella variicola (strain 342) (Klebsiella pneumoniae)

Class: Glycan biosynthesis

Member: Glycogen synthase, gene glgA (KPK_0319), UniProt B5XTR0, EC 2.4.1.21
  [(1->4)-alpha-D-glucosyl](n) + ADP-alpha-D-glucose = [(1->4)-alpha-D-glucosyl](n+1) + ADP + H(+) [RHEA:18189]
  Function: Synthesizes alpha-1,4-glucan chains using ADP-glucose.
  Evidence for the pathway: by sequence model
Member: Glucose-1-phosphate adenylyltransferase, gene glgC (KPK_0318), UniProt B5XTQ9, EC 2.7.7.27
  alpha-D-glucose 1-phosphate + ATP + H(+) = ADP-alpha-D-glucose + diphosphate [RHEA:12120]
  Regulation: Allosterically activated by fructose-1,6-bisphosphate (F16BP) and inhibited by AMP.
  Evidence for the pathway: by sequence model
